Automatic matches of the figure's words to Homo sapiens gene names (unchecked): SCRIB, ZYX, AJUBA, RASSF6, RASSF5, RASSF4, RASSF1, RASSF2, MST1, LATS2, VGLL4, NF2, SAV1, WWC2, WWC1, FRMD6, MYC, E2F1, AREG

Caption: Evolutionarily conserved Hippo signaling pathway from flies to mammals.Hippo signaling diagram showing various components of Hippo signaling pathway (both in flies and mammals). Direct interactions denoted by solid lines. AREG: Amphiregulin; Birc5: baculoviral IAP repeat-containing protein 5; Crb/CRB: crumbs; CTGF: connective tissue growth factor; diap1: Drosophila associated inhibitor of apoptosis 1; djub/Ajuba: Ajuba; Dlg: disks large; Ds/Dchs: dachsous; dSTRIPAK/STRIPAK: striatin interacting phosphatase and kinase; Ex/FRMD6: expanded; Ft: fat; Hpo/MST1: Hippo; Hth: Homothorax; Kibra/WWC1/2: Kibra; Lgl: Lethal giant larvae; Mats/Mob: Mob as tumor suppressor; Mer/NF2: merlin; Rassf/Rassf1-6: Ras associated factor; Sav/SAV1: salvador; Scrib: scribble; Sd/Tead: scalloped/ TEA domain protein; Tgi/ VGLL4: tondu domain-containing growth inhibitor; Tsh: teashirt; Zyx:zyxin; Upd 1/2/3: unpaired 1/2/3; Wts/LATS1/2: warts; Yki/YAP-TAZ: yorkie/yes associated protein.
Paper: Hippo signaling: bridging the gap between cancer and neurodegenerative disorders. Neha Gogia, et al. Neural Regen Res. 2021 Apr;16(4):643-652. PMC8067938, F1
Pathway figure: Hippo signaling: bridging the gap between cancer and neurodegenerative disorders
